glycerylphosphoinositol
Rattus norvegicus, Comparative Toxicogenomics Database, MeSH C014575

Effects on cell and tissue processes:
- [triclocarban affects phospholipid biosynthetic process] which results in increased abundance of glycerylphosphoinositol, in Liver (PMID 31576746)
